# P2RY12
Organism: Homo sapiens
Protein name: P2Y purinoceptor 12

Ligands in cell-cell communication lists:
- GNAI2 (Guanine nucleotide-binding protein G(i) subunit alpha-2): listed by CellTalkDB, Cellinker (via LIANA), EMBRACE (via LIANA), LIANA consensus, LRdb, OmniPath ligrecextra, Ramilowski 2015, connectomeDB2020, iTALK; plasma membrane ligand; literature supported; PMID 8554519, 37155313
- ADP: listed by MEBOCOST, MetaLinksDB; metabolite receptor; metabolite activation; metabolite binding; score 981; PMID 24335194
- Adenosine triphosphate: listed by MEBOCOST, MetaLinksDB; metabolite receptor; metabolite binding; score 976; metabolite activation; PMID 24335194
- AGT (Angiotensinogen): listed by NicheNet v1; predicted
- APLN (Apelin): listed by NicheNet v1; predicted
- C5 (Complement C5): listed by NicheNet v1; predicted
- CCL19 (C-C motif chemokine 19): listed by NicheNet v1; predicted
- CCL20 (C-C motif chemokine 20): listed by NicheNet v1; predicted
- CCL21 (C-C motif chemokine 21): listed by NicheNet v1; predicted
- CCL25 (C-C motif chemokine 25): listed by NicheNet v1; predicted
- CCL27 (C-C motif chemokine 27): listed by NicheNet v1; predicted
- CCL28 (C-C motif chemokine 28): listed by NicheNet v1; predicted
- CCL5 (C-C motif chemokine 5): listed by NicheNet v1; predicted
- CMTM6 (CKLF-like MARVEL transmembrane domain-containing protein 6): listed by NicheNet v1; predicted
- CORT (Cortistatin): listed by NicheNet v1; predicted
- CXCL10 (C-X-C motif chemokine 10): listed by NicheNet v1; predicted
- CXCL11 (C-X-C motif chemokine 11): listed by NicheNet v1; predicted
- CXCL12 (Stromal cell-derived factor 1): listed by NicheNet v1; predicted
- CXCL13 (C-X-C motif chemokine 13): listed by NicheNet v1; predicted
- CXCL16 (C-X-C motif chemokine 16): listed by NicheNet v1; predicted
- CXCL2 (C-X-C motif chemokine 2): listed by NicheNet v1; predicted
- CXCL3 (C-X-C motif chemokine 3): listed by NicheNet v1; predicted
- CXCL5 (C-X-C motif chemokine 5): listed by NicheNet v1; predicted
- CXCL6 (C-X-C motif chemokine 6): listed by NicheNet v1; predicted
- CXCL9 (C-X-C motif chemokine 9): listed by NicheNet v1; predicted
- GAL (Galanin peptides): listed by NicheNet v1; predicted
- Guanosine diphosphate: listed by MetaLinksDB; metabolite binding; score 900
- Guanosine triphosphate: listed by MetaLinksDB; metabolite binding; score 900
- INSL5 (Insulin-like peptide INSL5): listed by NicheNet v1; predicted
- LGALS3 (Galectin-3): listed by NicheNet v1; predicted
- Leukotriene E4: listed by MetaLinksDB; metabolite binding; score 997; metabolite activation
- NPY (Pro-neuropeptide Y): listed by NicheNet v1; predicted
- PDYN (Proenkephalin-B): listed by NicheNet v1; predicted
- PENK (Proenkephalin-A): listed by NicheNet v1; predicted
- PF4 (Platelet factor 4): listed by NicheNet v1; predicted
- PMCH (Pro-MCH): listed by NicheNet v1; predicted
- PNOC (Prepronociceptin): listed by NicheNet v1; predicted
- POMC (Pro-opiomelanocortin): listed by NicheNet v1; predicted
- PPBP (Platelet basic protein): listed by NicheNet v1; predicted
- PPY (Pancreatic polypeptide prohormone): listed by NicheNet v1; predicted
- PYY (Peptide YY): listed by NicheNet v1; predicted
- RLN3 (Relaxin-3): listed by NicheNet v1; predicted
- SAA1 (Serum amyloid A-1 protein): listed by NicheNet v1; predicted
- SST (Somatostatin): listed by NicheNet v1; predicted